# PTS system, arbutin-like II component
KEGG module M00268
Class: Structural complex > Environmental information processing > Phosphotransferase system (PTS)
This entry has been withdrawn from the current release.

## Required orthologs, block by block
1. complex of sugar PTS system EIIA component (crr, K02777) + PTS system, arbutin-like IIB component (PTS-Arb-EIIB, glvB, K02749) + alpha-glucoside PTS system EIICB component (glvC, malP, K02750) Genes: E. coli crr, glvB, glvC.

## Logical definition
K02777+K02749+K02750

## Pathways
* Glycolysis / Gluconeogenesis
* Phosphotransferase system (PTS)
